An enzyme

## Reaction
2-amino-6-acetyl-3,7,8,9-tetrahydro-3H-pyrimido[4,5-b][1,4]diazepin-4-one + glutathione disulfide + H2O = 6-pyruvoyltetrahydropterin + 2 glutathione

## Reactions in KEGG
Pyrimidodiazepine + Glutathione disulfide + H2O <=> 6-Pyruvoyltetrahydropterin + 2 Glutathione (R03984)

## Substrates
2-amino-6-acetyl-3,7,8,9-tetrahydro-3H-pyrimido[4,5-b][1,4]diazepin-4-one; glutathione disulfide; H2O

## Products
6-pyruvoyltetrahydropterin; glutathione

## Pathways
Glutathione metabolism (map00480)
Folate biosynthesis (map00790)
Metabolic pathways (map01100)

This enzyme is pyrimidodiazepine synthase.
EC 1.5.4.1
Class: Oxidoreductases > Acting on the CH-NH group of donors > With a disulfide as acceptor
Systematic name: 2-amino-6-acetyl-3,7,8,9-tetrahydro-3H-pyrimido[4,5-b][1,4]diazepin-4-one:glutathione-disulfide oxidoreductase (ring-opening, cyclizing)
Also called: PDA synthase; pyrimidodiazepine:oxidized-glutathione oxidoreductase (ring-opening, cyclizing); pyrimidodiazepine:glutathione-disulfide oxidoreductase (ring-opening, cyclizing)

## Comment
In the reverse direction, the reduction of 6-pyruvoyl-tetrahydropterin is accompanied by the opening of the 6-membered pyrazine ring and the formation of the 7-membered diazepine ring. The pyrimidodiazepine formed is an acetyldihydro derivative. Involved in the formation of the eye pigment drosopterin in Drosophila melanogaster.

## Orthologs
pyrimidodiazepine synthase (SE, K00310)

## History
EC 1.5.4.1 created 1990, modified 2014

## References
Wiederrecht GJ and Brown GM. Purification and properties of the enzymes from Drosophila melanogaster that catalyze the conversion of dihydroneopterin triphosphate to the pyrimidodiazepine precursor of the drosopterins. J Biol Chem 259:14121-7 (1984) PMID:6438092
Kim J et al. Identification and characteristics of the structural gene for the Drosophila eye colour mutant sepia, encoding PDA synthase, a member of the omega class glutathione S-transferases. Biochem J 398:451-60 (2006) PMID:16712527
